LCL3 (SGD:S000003053)
GO-CAM causal activity model. Organism: Saccharomyces cerevisiae S288C.

Annotated activities:
- LCL3 has no recorded molecular function [GO_REF:0000015]
- LCL3 has no recorded biological process [GO_REF:0000015]
Other statements:
- LCL3 (located in mitochondrion) [PMID 14562095]